3,8-divinyl-chlorophyllide a biosynthesis II (anaerobic)

Source: MetaCyc pathway diagram

Processes:
1. 4 H+ + uroporphyrinogen-III => 4 CO2 + coproporphyrinogen III
   catalysed by: UPD; HemE; uroporphyrinogen decarboxylase [chloroplast stroma]; uroporphyrinogen decarboxylase; HemE (inhibited by Cu2+, iodoacetamide, haematoporphyrin IX, N-ethylmaleimide, Hg2+, uroporphyrin I, uroporphyrin III, phenylglyoxal, coproporphyrin III, coproporphyrin I, porphobilinogen)
2. coproporphyrinogen III + 2 SAM => 2 met + protoporphyrinogen IX + 2 5'-deoxyadenosine + 2 CO2
   catalysed by: HemN
3. 3 MQ [plasma membrane] + protoporphyrinogen IX => 3 MQH2 [plasma membrane] + protoporphyrin IX
   catalysed by: HemG
4. ATP + Mg2+ + H2O + protoporphyrin IX => 3 H+ + phosphate + Mg-protoporphyrin + ADP
   catalysed by: magnesium chelatase (magnesium chelatase subunit D, magnesium chelatase subunit I, magnesium chelatase subunit H) (inhibited by ATP); magnesium chelatase (BchH, BchD, BchI); magnesium chelatase (magnesium chelatase subunit D, magnesium chelatase subunit H, magnesium chelatase subunit I)
5. Mg-protoporphyrin + SAM => magnesium-protoporphyrin IX 13-monomethyl ester + SAH
   catalysed by: BchM; MgPMT [chloroplast]; magnesium protoporphyrin IX methyltransferase [thylakoid membrane]
6. magnesium-protoporphyrin IX 13-monomethyl ester + SAM + H2O => met + 5'-deoxyadenosine + 131-hydroxy-magnesium-protoporphyrin IX 13-monomethyl ester + H+
   catalysed by: BchE
7. 131-hydroxy-magnesium-protoporphyrin IX 13-monomethyl ester + SAM => 131-oxo-magnesium-protoporphyrin IX 13-monomethyl ester + met + 5'-deoxyadenosine + H+
   catalysed by: BchE
8. 131-oxo-magnesium-protoporphyrin IX 13-monomethyl ester + SAM => 5'-deoxyadenosine + 3,8-divinyl protochlorophyllide a + met + 2 H+
   catalysed by: BchE
9. 2 phosphate + 2 an oxidized ferredoxin [iron-sulfur] cluster + 3,8-divinyl chlorophyllide a + 2 ADP => 2 H2O + 3,8-divinyl protochlorophyllide a + 2 a reduced ferredoxin [iron-sulfur] cluster + 2 ATP
   catalysed by: DPOR (BchN, BchL, BchB)

Identifier: PWY-5531
